Vascular smooth muscle contraction pathway confirmed in the KEGG pathway analysis
Canine Somatic Mutations from Whole-Exome Sequencing of B-Cell Lymphomas in Six Canine Breeds—A Preliminary Study. Sungryong Kim, et al. Animals (Basel). 2023 Sep;13(18):2846. PMC10525272, F4

Vascular smooth muscle contraction pathway confirmed in the KEGG pathway analysis. The asterisk (*) indicates the genes associated with this pathway.

Automatic matches of the figure's words to Homo sapiens gene names (unchecked): EDNRA, AVP, CAD, RHOA, PTGIR, ADM, CNP
